(R)-S-adenosyl-L-methionine (cpd36009) in ModelSEED biochemistry

formula C15H23N6O5S, charge 1, mass 399.444; SMILES C[S@+](CC[C@H]([NH3+])C(=O)[O-])C[C@H]1O[C@@H](n2cnc3c(N)ncnc32)[C@H](O)[C@@H]1O; InChIKey MEFKEPWMEQBLKI-TYYLHDHTSA-O

MetaCyc CPD0-2554

Formed in:
- S-Adenosyl-L-methionine <=> (R)-S-adenosyl-L-methionine (rxn60333)
Consumed in:
- H2O + (R)-S-adenosyl-L-methionine <=> L-Methionine + H+ + Adenosine (rxn57296)